Enzyme: MAP3K5 (mitogen-activated protein kinase kinase kinase 5)
Organism: Homo sapiens
Source: iPTMnet

Substrates (phosphorylation sites) (9):
- CDKN1A (cyclin dependent kinase inhibitor 1A): S98 (SIGNOR); PMID 17325029
- DAB2IP (DAB2 interacting protein): S728 (UniProt); PMID 17389591
- DAXX (death domain associated protein): S176 (SIGNOR); S184 (SIGNOR); PMID 19789335
- MAP2K3 (mitogen-activated protein kinase kinase 3): S218 (SIGNOR); PMID 19920149
- MAP2K4 (mitogen-activated protein kinase kinase 4): T261 (SIGNOR); PMID 8974401
- MAP3K5 (mitogen-activated protein kinase kinase kinase 5): T838 (HPRD); T813 (neXtProt); T838 (neXtProt); T842 (neXtProt); T813 (SIGNOR); T838 (SIGNOR); T842 (SIGNOR); S966 (UniProt); T813 (UniProt); T838 (UniProt); T842 (UniProt); PMID 11920685, 17937911, 9564042, 14688258
- PDPK1 (3-phosphoinositide dependent protein kinase 1): S394 (neXtProt); S398 (neXtProt); S394 (UniProt); S398 (UniProt); PMID 19920149, 22544756
- TNNT2 (troponin T2, cardiac type): S205 (HPRD); T201 (HPRD); S195 (HPRD); T191 (HPRD); S198 (HPRD); T194 (HPRD); S208 (neXtProt); T204 (neXtProt); PMID 12819028
- ZNF622 (zinc finger protein 622): S314 (neXtProt); T318 (neXtProt); S314 (SIGNOR); T318 (SIGNOR); PMID 21771788
